Ortholog: intracellular septation protein
KEGG ortholog K06190
Symbol: ispZ

Functional classification:
- KEGG Orthology (KO) > Not Included in Pathway or Brite > Unclassified: signaling and cellular processes > Cell growth

Genes in model organisms:
- Escherichia coli K-12 MG1655: yciB
- Pseudomonas aeruginosa PAO1: PA3201

Cross-references:
- COG: COG2917
- TC: 9.B.357.1

References:
- Mac Siomoin RA et al. Identification and characterization of ispA, a Shigella flexneri chromosomal gene essential for normal in vivo cell division and intracellular spreading. Mol Microbiol 19:599-609 (1996) PMID:8830250
- Mychack A and Janakiraman A. Defects in The First Step of Lipoprotein Maturation Underlie The Synthetic Lethality of Escherichia coli Lacking The Inner Membrane Proteins YciB And DcrB. J Bacteriol 203:JB.00640-20 (2021) doi:10.1128/JB.00640-20
